Pathway figure: Evolutionary trajectory and current translational hotspots in neurotransmitter-cancer research [2000–2025]
Paper: Translational progress and bottlenecks in neurotransmitter-cancer research [2000–2025]: an integrated bibliometric and interventional trial analysis. Ming Zhang, et al. Transl Cancer Res. 2026 Apr 24;15(4). PMC13191026, F5
Automatic matches of the figure's words to Homo sapiens gene names (unchecked): DRD2, DRD1, ADRB2

Caption: Evolutionary trajectory and current translational hotspots in neurotransmitter-cancer research [2000–2025]. Schematic overview depicting the temporal evolution of neurotransmitter-cancer research across three distinct phases (top panels) and four contemporary research hotspots (bottom panels). Top panels: phase 1 (2000–2010, green) represents the foundational exploration period centered on cholinergic receptors (α7-nAChR), basic signaling mechanisms, and necrosis/apoptosis pathways. Phase 2 (2011–2016, blue) illustrates the mechanistic deepening phase featuring dopamine/serotonin pathway analysis, receptor subtype characterization (DRD2, 5-HT2A), and signal transduction cascades. Phase 3 (2017–2025, orange) highlights the translational application phase emphasizing immune modulation, mass spectrometry technology, gut microbiota-neurotransmitter axis, and SERT as an immune checkpoint. Bottom panels: ① upstream triggers of neurotransmitter dysregulation including chronic stress, gut dysbiosis, and tumor innervation. ② Neurotransmitter-specific cancer interactions showing dopamine, serotonin, norepinephrine, and GABA pathways. ③ Convergent mechanisms linking neurotransmitters to cancer progression. ④ Clinical translation and future directions. GABA, gamma-aminobutyric acid; SERT, serotonin transporter
